CTP synthase 2 (gene CTPS2, UniProt Q9NRF8, HMDBP04074, locus Xp22); also called CTP synthetase 2, UTP--ammonia ligase 2

Organism: Homo sapiens
Type: enzyme
EC: 6.3.4.2
General function: Involved in CTP synthase activity
Specific function: Catalyzes the ATP-dependent amination of UTP to CTP with either L-glutamine or ammonia as the source of nitrogen. Constitutes the rate-limiting enzyme in the synthesis of cytosine nucleotides.
Domains: GATase (PF00117), CTP_synth_N (PF06418)

Reactions
reaction R00571 (experimental data)
reaction R00573 (experimental data)

Pathways
CTP biosynthesis via de novo pathway; Pyrimidine metabolism (map00240)

Associated metabolites
Ammonia; Cytidine triphosphate; L-Glutamic acid; Uridine triphosphate; Adenosine triphosphate; L-Glutamine; ADP; Phosphate; Famotidine; Water

Gene Ontology
Biological process: 'de novo' CTP biosynthetic process; nucleobase-containing small molecule interconversion; pyrimidine nucleotide metabolic process; glutamine metabolic process
Cellular component: mitochondrion; cytosol
Function: catalytic activity; ctp synthase activity; ligase activity; ligase activity, forming carbon-nitrogen bonds
Molecular function: CTP synthase activity; ATP binding
Process: pyrimidine nucleotide metabolic process; pyrimidine nucleotide biosynthetic process; metabolic process; nitrogen compound metabolic process; cellular nitrogen compound metabolic process; nucleobase, nucleoside, nucleotide and nucleic acid metabolic process; nucleobase, nucleoside and nucleotide metabolic process; nucleoside phosphate metabolic process; nucleotide metabolic process

References
PMID 14702039, PMID 15489334, PMID 18669648, PMID 17081983, PMID 19413330, PMID 15772651, PMID 16179339, PMID 10899599